# (9Z,12Z,15Z)-Octadecatrienoic acid + Oxygen <=> 13(S)-HPOT
KEGG reaction R07869

Equation
(9Z,12Z,15Z)-Octadecatrienoic acid + Oxygen <=> 13(S)-HPOT

Compounds
* Oxygen (C00007, O2)
* 13(S)-HPOT (C04785, C18H30O4)
* (9Z,12Z,15Z)-Octadecatrienoic acid (C06427, C18H30O2)

Substrate-product pairs
* 13(S)-HPOT / (9Z,12Z,15Z)-Octadecatrienoic acid (RC00561)

Pathways
* alpha-Linolenic acid metabolism (map00592)
* Metabolic pathways (map01100)
* Biosynthesis of secondary metabolites (map01110)

Modules
* Jasmonic acid biosynthesis (M00113)

Enzymes
* 1.99.2.2 Transferred to (EC 1.13.11.12)

Orthologs
* lipoxygenase (LOX2S, K00454): Arabidopsis LOX3, LOX6, LOX4, LOX2

Cross-references
* RHEA: 34498
